OXA1L (Homo sapiens): relations recorded in Comparative Toxicogenomics Database
Gene-to-gene relations here were derived automatically, often by joining two papers through a shared chemical. They need not mean that one gene acts on the other.

OXA1L has its expression controlled by PON1 [PMID 21673326]; TP73.
OXA1L is affected by N(alpha)-methyl-L-tryptophan [PMID 31054353]; acrolein [PMID 32699268]; alpha-pinene [PMID 32699268]; atrazine [PMID 22378314]; cisplatin [PMID 27392435]; cobalt dichloride [PMID 19376846]; deguelin [PMID 33512557]; ivermectin [PMID 32959892]; ozone [PMID 32699268]; paracetamol [PMID 25704631, 29067470]; perfluorooctanoic acid [PMID 26879310]; ribonucleotide; sirolimus [PMID 21245298]; thapsigargin [PMID 22378314]; tunicamycin [PMID 22378314]; volatile organic compound [PMID 32699268].